Terpenoid compounds metabolism in Lactococcus lactis
Subsystem of Koduru2022 - Lactococcus lactis subsp. cremoris MG1363 (BioModels MODEL2210190011), a genome-scale metabolic model of Lactococcus lactis. It holds 27 reactions and 25 genes.

reaction | equation | compartment | EC | gene rule | PMID
isochorismate synthase | Chorismate ⇌ Isochorismate | cytosol | 5.4.99.6 | COBRAProtein319 [LLMG_RS09155] | -
2-succinyl-6-hydroxy-2,4-cyclohexadiene 1-carboxylate synthase | 2_Oxoglutarate + Isochorismate → CO2 + succyca | cytosol | 2.2.1.9 | COBRAProtein2 [LLMG_RS09160] | -
2-succinyl-6-hydroxy-2,4-cyclohexadiene-1-carboxylate synthase | succyca → 2 Succinyl 6 hydroxy 2 4 cyclohexadiene 1 carboxylate + Pyruvate | cytosol | 4.2.99.20 | COBRAProtein3 [LLMG_RS09165] | -
O succinylbenzoate CoA synthase | 2 Succinyl 6 hydroxy 2 4 cyclohexadiene 1 carboxylate → H2O + o_Succinylbenzoate | cytosol | 4.2.1.113 | COBRAProtein517 [LLMG_RS09180] | -
o succinylbenzoate CoA ligase | ATP + Coenzyme_A + o_Succinylbenzoate → AMP + Diphosphate + O Succinylbenzoyl CoA | cytosol | 6.2.1.26 | COBRAProtein516 [LLMG_RS09175] | -
naphthoate synthase | O Succinylbenzoyl CoA → Coenzyme_A + 1 4 Dihydroxy 2 naphthoate | cytosol | 4.1.3.36 | COBRAProtein394 [LLMG_RS09170] | -
(R)-Mevalonate:NAD+ oxidoreductase (CoA-acetylating) | Coenzyme_A + (R)-Mevalonate + 2 NAD+ → 2 H + Hydroxymethylglutaryl_CoA + 2 Nicotinamide adenine dinucleotide reduced | cytosol | 1.1.1.88 | COBRAProtein311 [LLMG_RS04750] | -
Hydroxymethylglutaryl CoA reductase | Coenzyme_A + (R)-Mevalonate + 2 NADP+ ⇌ 2 H + Hydroxymethylglutaryl_CoA + 2 Nicotinamide adenine dinucleotide phosphate reduced | cytosol | 1.1.1.34 | COBRAProtein311 [LLMG_RS04750] | -
Hydroxymethylglutaryl CoA synthase | Coenzyme_A + H + Hydroxymethylglutaryl_CoA ⇌ Acetoacetyl_CoA + Acetyl_CoA + H2O | cytosol | 4.1.3.5 | COBRAProtein312 [LLMG_RS04740] | -
acetyl CoA C acetyltransferase | 2 Acetyl_CoA → Acetoacetyl_CoA + Coenzyme_A | cytosol | 2.3.1.9 | COBRAProtein6 [LLMG_RS04745] | -
1 4 dihydroxy 2 naphthoate octaprenyltransferase | 1 4 Dihydroxy 2 naphthoate + all trans Heptaprenyl diphosphate + NAD+ → 2-Demethylmenaquinone-7 + CO2 + Nicotinamide adenine dinucleotide reduced + Diphosphate | cytosol | 2.5.1.74 | COBRAProtein183 [LLMG_RS01040] or COBRAProtein184 [LLMG_RS03920] | -
S adenosylmethione2 demethylmenaquinone methyltransferase | 2-Demethylmenaquinone-7 + S Adenosyl L methionine → S Adenosyl L homocysteine + H + Menaquinone_7 | cytosol | 2.1.1.163 | COBRAProtein75 [LLMG_RS03890] | -
1 4 dihydroxy 2 naphthoate octaprenyltransferase | 1 4 Dihydroxy 2 naphthoate + NAD+ + all trans Octaprenyl diphosphate → 2 Demethylmenaquinone 8 + CO2 + Nicotinamide adenine dinucleotide reduced + Diphosphate | cytosol | 2.5.1.74 | COBRAProtein183 [LLMG_RS01040] or COBRAProtein184 [LLMG_RS03920] | -
S adenosylmethione2 demethylmenaquinone methyltransferase | 2 Demethylmenaquinone 8 + S Adenosyl L methionine → S Adenosyl L homocysteine + H + Menaquinone_8 | cytosol | 2.1.1.163 | COBRAProtein75 [LLMG_RS03890] | -
mevalonate kinase | ATP + (R)-Mevalonate → R 5 Phosphomevalonate + ADP + H | cytosol | 2.7.1.36 | COBRAProtein368 [LLMG_RS02170] | -
phosphomevalonate kinase | R 5 Phosphomevalonate + ATP → R 5 Diphosphomevalonate + ADP | cytosol | 2.7.4.2 | COBRAProtein449 [LLMG_RS02180] | -
diphosphomevalonate decarboxylase | R 5 Diphosphomevalonate + ATP → ADP + CO2 + Isopentenyl_diphosphate + Phosphate | cytosol | 4.1.1.33 | COBRAProtein197 [LLMG_RS02175] | -
geranylgeranyl diphosphate synthase | geranylgeranyl diphosphate synthase + 5 Isopentenyl_diphosphate → all trans Octaprenyl diphosphate + 5 Diphosphate | cytosol | 2.5.1.90 | COBRAProtein180 [LLMG_RS01035] or COBRAProtein181 [LLMG_RS05640] or COBRAProtein182 [LLMG_RS07975] | -
dimethylallyltranstransferase | Dimethylallyl_diphosphate + Isopentenyl_diphosphate → Geranyl_diphosphate + Diphosphate | cytosol | 2.5.1.1 | COBRAProtein195 [LLMG_RS08500] or COBRAProtein182 [LLMG_RS07975] | -
geranyltranstransferase | Geranyl_diphosphate + Isopentenyl_diphosphate → Farnesyl_diphosphate + Diphosphate | cytosol | 2.5.1.10 | COBRAProtein195 [LLMG_RS08500] or COBRAProtein182 [LLMG_RS07975] | -
prenyl transferase | Farnesyl_diphosphate + 4 Isopentenyl_diphosphate → all trans Heptaprenyl diphosphate + 4 Diphosphate | cytosol | 2.5.1.29 | COBRAProtein180 [LLMG_RS01035] or COBRAProtein181 [LLMG_RS05640] or COBRAProtein182 [LLMG_RS07975] | -
Undecaprenyl diphosphate synthase | Farnesyl_diphosphate + 8 Isopentenyl_diphosphate → 8 Diphosphate + Undecaprenyl_diphosphate | cytosol | 2.5.1.31 | COBRAProtein548 [LLMG_RS05635] and COBRAProtein549 [LLMG_RS12110] | -
Farnesyl diphosphate Isopentenyl diphosphate farnesyl cistransferase | Farnesyl_diphosphate + Isopentenyl_diphosphate → Diphosphate + Trans,trans,cis-Geranylgeranyl diphosphate | cytosol | 2.5.1.1 | COBRAProtein549 [LLMG_RS12110] | -
isopentenyl diphosphate D isomerase | Isopentenyl_diphosphate ⇌ Dimethylallyl_diphosphate | cytosol | 5.3.3.2 | COBRAProtein331 [LLMG_RS02185] | -
protoporphyrinogen oxidase (aerobic) | 1.5 O2 + Protoporphyrinogen_IX → 3 H2O + Protoporphyrin | cytosol | 1.3.3.4 | COBRAProtein595 [LLMG_RS02915] | -
Ferrochelatase | Fe2 + Protoporphyrin → 2 H + Protoheme | cytosol | 4.99.1.1 | COBRAProtein574 [LLMG_RS04765] | -
Adenosyl cobinamide synthase | Adenosyl cobyrinate diamide + 4 ATP + 4 L_Glutamine + 4 H2O ⇌ Adenosyl-cobyric acid + 4 ADP + 4 L_Glutamate + 4 H + 4 Phosphate | cytosol | 6.3.5.10 | COBRAProtein596 [LLMG_RS07400] | -